Target family: Histone acetyltransferases (HATs)
Class: enzyme

Members:
clock circadian regulator: CLOCK (clock circadian regulator)
elongator acetyltransferase complex subunit 3: ELP3 (elongator acetyltransferase complex subunit 3)
general transcription factor IIIC subunit 4: GTF3C4 (general transcription factor IIIC subunit 4)
histone acetyltransferase 1: HAT1 (histone acetyltransferase 1)
jumonji domain containing 1C: JMJD1C (jumonji domain containing 1C)
lysine acetyltransferase 5: KAT5 (lysine acetyltransferase 5)
lysine acetyltransferase 2A: KAT2A (lysine acetyltransferase 2A)
lysine acetyltransferase 6A: KAT6A (lysine acetyltransferase 6A)
lysine acetyltransferase 6B: KAT6B (lysine acetyltransferase 6B)
lysine acetyltransferase 2B: KAT2B (lysine acetyltransferase 2B)
lysine acetyltransferase 7: KAT7 (lysine acetyltransferase 7)
lysine acetyltransferase 8: KAT8 (lysine acetyltransferase 8)
nuclear receptor coactivator 1: NCOA1 (nuclear receptor coactivator 1)
nuclear receptor coactivator 2: NCOA2 (nuclear receptor coactivator 2)
nuclear receptor coactivator 3: NCOA3 (nuclear receptor coactivator 3)